MNXR151719: 2-Octaprenyl-3-methyl-6-methoxy-1,4-benzoquinol hydroxylase

Reaction: 2 2-Octaprenyl-3-methyl-6-methoxy- 1,4-benzoquinol + O2 = 2 2-Octaprenyl-3-methyl-5-hydroxy-6-methoxy-1,4-benzoquinol
Mass and charge balanced.
Compounds:
- 2-Octaprenyl-3-methyl-6-methoxy- 1,4-benzoquinol (MNXM1363931; biggM:2ommbl), C48H74O3, charge 0, SMILES COC1=CC(O)=C(C)C(CC=C(C)CCC=C(C)CCC=C(C)CCC=C(C)CCC=C(C)CCC=C(C)CCC=C(C)CCC=C(C)C)=C1O
- O2 (MNXM735438; chebi:15379), O2, charge 0, SMILES O=O
- 2-Octaprenyl-3-methyl-5-hydroxy-6-methoxy-1,4-benzoquinol (MNXM1363937; biggM:2omhmbl), C48H74O4, charge 0, SMILES COC1=C(O)C(O)=C(C)C(CC=C(C)CCC=C(C)CCC=C(C)CCC=C(C)CCC=C(C)CCC=C(C)CCC=C(C)CCC=C(C)C)=C1O

The same reaction in each source database:
- BiGG OMMBLHX (2-Octaprenyl-3-methyl-6-methoxy-1,4-benzoquinol hydroxylase): 2-Octaprenyl-3-methyl-5-hydroxy-6-methoxy-1,4-benzoquinol = 2-Octaprenyl-3-methyl-6-methoxy- 1,4-benzoquinol + 0.5 O2 O2
